# Calcium channel blocker
KEGG drug group DG01575

Class:
  Cardiovascular agent

Members:
  Calcium channel L type blocker
  DG00322  Amlodipine
  D07450  Amlodipine (USP/INN)  <US>
  D00615  Amlodipine besylate (USP); Amlodipine besilate (JP18)  <JP/US>
  D02914  Amlodipine maleate (USAN)
  D11881  Amlodipine benzoate  <US>
  D00319  Felodipine (JP18/USP/INN)  <JP/US>
  D00349  Isradipine (USP/INN)  <US>
  DG00323  Nicardipine
  D08270  Nicardipine (INN)
  D00617  Nicardipine hydrochloride (JP18/USAN)  <JP/US>
  D00437  Nifedipine (JP18/USP/INN)  <JP/US>
  D00438  Nimodipine (USP/INN)  <US>
  D00618  Nisoldipine (JAN/USAN/INN)  <US>
  D00629  Nitrendipine (JP18/USAN/INN)  <JP>
  D04657  Lacidipine (USAN/INN)
  D01908  Nilvadipine (JP18/USAN/INN)  <JP>
  DG00324  Manidipine
  D08155  Manidipine (INN)
  D01553  Manidipine hydrochloride (JP18)  <JP>
  DG00325  Barnidipine
  D07494  Barnidipine (INN)
  D01104  Barnidipine hydrochloride (JAN)  <JP>
  D01173  Cilnidipine (JP18/INN)  <JP>
  DG00327  Benidipine
  D07509  Benidipine (INN)
  D02045  Benidipine hydrochloride (JP18)  <JP>
  D08892  Clevidipine (USAN/INN)  <US>
  DG00329  Verapamil
  D02356  Verapamil (USAN/INN)
  D00619  Verapamil hydrochloride (JP18/USP)  <JP/US>
  DG00330  Gallopamil
  D08009  Gallopamil (INN)
  D01969  Gallopamil hydrochloride (JAN)
  D10932  Etripamil (USAN/INN)  <US>
  DG00331  Diltiazem
  D07845  Diltiazem (INN)
  D00616  Diltiazem hydrochloride (JP18/USP)  <JP/US>
  D03830  Diltiazem malate (USAN)
  DG00332  Fendiline
  D07185  Fendiline (INN)
  D07943  Fendiline hydrochloride
  DG00333  Bepridil
  D07520  Bepridil (INN)
  D00631  Bepridil hydrochloride (USAN); Bepridil hydrochloride hydrate (JAN)  <JP>
  DG00334  Perhexiline
  D08340  Perhexiline (INN)
  D05442  Perhexiline maleate (USAN)
  DG00207  Dronedarone
  D02537  Dronedarone (INN)
  D03914  Dronedarone hydrochloride (USP)  <US>
  D00537  Topiramate (JAN/USP/INN)  <JP/US>
  DG01382  Efonidipine
  D07886  Efonidipine (INN)
  D01604  Efonidipine hydrochloride ethanolate (JAN)  <JP>
  D01145  Azelnidipine (JP18/INN)  <JP>
  D01562  Aranidipine (JAN/INN)
  D03655  Darodipine (USAN/INN)
  D09789  Kirenidipine hydrochloride (JAN)
  Calcium channel N type blocker
  D01173  Cilnidipine (JP18/INN)  <JP>
  DG00832  Ziconotide
  D06363  Ziconotide (USAN/INN)
  D08686  Ziconotide acetate  <US>
  Calcium channel T type blocker
  DG00328  Mibefradil
  D08217  Mibefradil (INN)
  D05024  Mibefradil dihydrochloride (USAN)
  DG00803  Prilocaine
  D00553  Prilocaine (USP/INN); Propitocaine (JAN)
  D01243  Prilocaine hydrochloride (USP); Propitocaine hydrochloride (JAN)  <US>
  D00539  Ethosuximide (JP18/USP/INN)  <JP/US>
  DG00849  Valproic acid
  D00399  Valproic acid (USP)  <US>
  D00304  Divalproex sodium (USP); Valproate semisodium (INN)  <US>
  D00710  Valproate sodium (USAN); Sodium valproate (JP18)  <JP/US>
  D08667  Calcium valproate
  D00538  Zonisamide (JP18/USP/INN)  <JP/US>
  D02630  Penfluridol (USAN/INN)
  DG01006  Flunarizine
  D07971  Flunarizine (INN)
  D01303  Flunarizine hydrochloride (JAN/USAN)
  DG01382  Efonidipine
  D07886  Efonidipine (INN)
  D01604  Efonidipine hydrochloride ethanolate (JAN)  <JP>
  D01562  Aranidipine (JAN/INN)
  Lercanidipine
  D08111  Lercanidipine (INN)
  D01849  Lercanidipine hydrochloride (JAN/USAN)
  D04733  Lidoflazine (USAN/INN)
  D02629  Fluspirilene (USAN/INN)
  D02633  Lomerizine hydrochloride (JAN)  <JP>
  Brovincamine
  D07545  Brovincamine (INN)
  D01656  Brovincamine fumarate (JAN)
  D01933  Vatanidipine hydrochloride (JAN)
  D03067  Belfosdil (USAN/INN)
  D03536  Clentiazem maleate (JAN/USAN)
  D04193  Flordipine (USAN/INN)
  D04260  Fostedil (USAN/INN)
  D06060  Teludipine hydrochloride (USAN)
